Cetuximab sarotalocan sodium (genetical recombination) (JAN)
KEGG drug D11805
Also called: Akalux (TN)

Properties:
Type: Antibody-drug conjugate

Efficacy:
Antineoplastic

Targets:
EGFR

Pathways of the targets:
MAPK signaling pathway (hsa04010)
ErbB signaling pathway (hsa04012)
Pathways in cancer (hsa05200)

Classification:
Therapeutic category of drugs in Japan > 4  Agents affecting cellular function > 42  Antineoplastics > 429  Miscellaneous > 4299  Others
Target-based classification of drugs > Protein kinases > Receptor tyrosine kinases (RTK) > EGFR family > EGFR
New drug approvals in Japan [br08318.html] > Drugs with new active ingredients

Comment:
Antibody-photosensitizer conjugate
Therapeutic category: 4299
Product: D11805<JP>

Cross-references:
PubChem: 405226671
